A pathway in Oryza sativa.

Interactions:
- CIT is converted to ISCIT (catalysed by ACO; Reactome 1119632; Mitochondrial aconitase reversibly converts citrate to isocitrate via a cis-aconitate intermediate. Two candidate rice aconitase enzymes have been identified by similarity to Arabidopsis thaliana proteins.)
- SDH complex + CoQ + SUCCA is converted to FUMA + QH2 (catalysed by SDH complex; Reactome 1120286; The succinate dehydrogenase complex catalyzes the reaction of succinate and ubiquinone to form fumarate and ubiquinol. The electrons yielded in this reaction ultimately enter mitochondrial electron transport via FAD. The rice complex has not been studied experimentally; the identities of its components are inferred by homology from those of the better-studied Arabidopsis thaliana complex (Figueroa et al. 2001, 2002).; PMID 11442063, 12374303)
- ISCIT + NAD+ is converted to NADH + 2OG + CO₂ + H⁺ (catalysed by IDH (NAD) complex; Reactome 1120194; Mitochondrial isocitrate dehydrogenase catalyzes the reaction of isocitrate and NAD+ to form 2-oxoglutarate, CO₂ and NADH + H⁺. The enzyme is a complex of regulatory and catalytic subunits, and has been characterized experimentally in rice as a component of the process by which inorganic nitrogen is assimilated and used for amino acid biosynthesis in root cells (Akibo et al. 2005).; PMID 16120687)
- PYR + NAD+ + CoA-SH is converted to H⁺ + Ac-CoA + CO₂ + NADH (Reactome 5146774; Pyruvate is converted into Acetyl-CoA.)
- MAL + NAD+ is converted to NADH + H⁺ + OA (catalysed by MDH; Reactome 1120787; Mitochondrial malate dehydrogenase catalyzes the reversible reaction of malate and NAD+ to form oxaloacetate and NADH + H⁺. The rice enzymes that catalyze this reaction have not been studied experimentally but two candidate proteins have been identified on the basis of sequence similarity to malate dehydrogenase enzymes of other, better-studied plant species.)
- Pi + SUCC-CoA + ADP is converted to ATP + SUCCA + CoA-SH (catalysed by SCS dimer; Reactome 1121627; Mitochndrial SCS (succinyl-CoA ligase) catalyzes the reaction of succinyl-CoA, ADP, and orthophosphate to form succinate, ATP, and CoA-SH. The rice enzyme has not been experimentally characterized but is inferred to be a heterodimer by orthology to well-studied tomato proteins (Studart-Guimaraes et al. 2005).; PMID 16270230)
- Ac-CoA + H₂O + OA is converted to CoA-SH + CIT (catalysed by CSY; Reactome 1120092; Citrate synthase in the mitochondrial matrix catalyzes the reaction of oxaloacetate, acetyl-CoA, and H₂O to form citrate and CoA-SH. Rice citrate synthase has not been characterized experimentally. Two candidate citrate synthase proteins predicted from analysis of the rice genomic DNA sequence have been identified and distinguished from potential peroxisomal citrate synthase isoforms based on sequence similarity to Arabidospsis thaliana proteins.)
- NAD+ + MAL is converted to NADH + H⁺ + PYR + CO₂ (catalysed by Malate dehydrogenase (decarboxylating); Reactome 5146775; Malate is converted into pyruvate through the catalytic activity of Malate dehydrogenase (decarboxylating))
- NAD+ + 2OG + CoA-SH is converted to NADH + H⁺ + SUCC-CoA + CO₂ (catalysed by OGDH complex; Reactome 1120492; The mitochondrial OGDH complex catalyzes the reaction of 2-oxoglutarate, coA-SH, and NAD+ to form succinyl-CoA, CO₂, and NADH + H⁺. Putative rice OGDH E1, E2, and E3 subunit proteins have been identified based on sequence similarity with Arabidopsis thaliana orthologues. The stoichiometry of the rice complex is unknown.)
- H₂O + FUMA is converted to MAL (catalysed by FUM1 (LOC_Os03g21950.1) (LOC4332774); Reactome 1121548; Mitochondrial fumarate hydratase (FUM1) catalyzes the reversible reaction of fumarate and H2) to form malate. The rice FUM1 enzyme has not been characterized experimentally; its properties are inferred from those of better-studied plant orthologues.)

Genes and proteins (1): LOC4332774

Metabolites: NADH (CHEBI:16908), CO₂ (CHEBI:16526), QH2 (CHEBI:17976), MAL (CHEBI:30797), H⁺ (CHEBI:15378), CoA-SH (CHEBI:15346), Ac-CoA (CHEBI:15351), FUMA (CHEBI:18012), NAD+ (CHEBI:15846), ADP (CHEBI:16761), Pi (CHEBI:18367), SUCC-CoA (CHEBI:15380), OA (CHEBI:30744), SUCCA (CHEBI:15741), PYR (CHEBI:32816), ISCIT (CHEBI:151), CoQ (CHEBI:16389), 2OG (CHEBI:30915), H₂O (CHEBI:15377), CIT (CHEBI:30769), ATP (CHEBI:15422)

This is the pathway: TCA cycle (plant)
Organism: Oryza sativa. WikiPathways WP3009.
Classified as: citric acid cycle pathway; classic metabolic pathway

The TCA cycle mediates the catabolism of acetyl-CoA to yield two molecules of CO₂ and reducing equivalents in the form of NADH + H+ and FADH2. In plants, it is also an important source of carbon skeletons for biosynthetic reactions. Description from Plant Reactome.

Developed by Gramene.org.

Source: Plant Reactome.

Notes on components:
- OGDH complex: Catalyzes the conversion of 2-oxoglutarate into succinyl-CoA.
- ACO: Facilitates the conversion of 2-isopropylmalate to 3-isopropylmalate.
- CSY: Catalyzes the conversion of Acetyl-CoA to Citric acid.
- SDH complex: Catalyzes the conversion of Succinate to Fumaric acid.
- SCS dimer: Catalyzes the conversion of Succinyl-CoA to Succinate.
- Malate dehydrogenase (decarboxylating): Catalyzes the conversion of (S)-malate to pyruvate.
- FUM1 (LOC_Os03g21950.1) (LOC4332774): Catalyzes the convertion of fumaric acid into malate.
- IDH (NAD) complex: Catalyzes the conversion from isocitrate to 2-oxoglutarate.
Literature for components:
- IDH (NAD) complex: PMID 16120687
References:
- Abiko T, Obara M, Ushioda A, Hayakawa T, Hodges M, Yamaya T. Localization of NAD-isocitrate dehydrogenase and glutamate dehydrogenase in rice roots: candidates for providing carbon skeletons to NADH-glutamate synthase. . PMID 16120687
- Millar AH, Whelan J, Soole KL, Day DA. Organization and regulation of mitochondrial respiration in plants. . PMID 21332361
- Araújo WL, Nunes-Nesi A, Nikoloski Z, Sweetlove LJ, Fernie AR. Metabolic control and regulation of the tricarboxylic acid cycle in photosynthetic and heterotrophic plant tissues. . PMID 21477125
- Figueroa P, Léon G, Elorza A, Holuigue L, Araya A, Jordana X. The four subunits of mitochondrial respiratory complex II are encoded by multiple nuclear genes and targeted to mitochondria in Arabidopsis thaliana. . PMID 12374303
- Tronconi MA, Gerrard Wheeler MC, Maurino VG, Drincovich MF, Andreo CS. NAD-malic enzymes of Arabidopsis thaliana display distinct kinetic mechanisms that support differences in physiological control. . PMID 20528775
- Day DA, Hanson JB. Pyruvate and malate transport and oxidation in corn mitochondria. . PMID 16659908
- Tronconi MA, Maurino VG, Andreo CS, Drincovich MF. Three different and tissue-specific NAD-malic enzymes generated by alternative subunit association in Arabidopsis thaliana. . PMID 20133948
- Figueroa P, León G, Elorza A, Holuigue L, Jordana X. Three different genes encode the iron-sulfur subunit of succinate dehydrogenase in Arabidopsis thaliana. . PMID 11442063
- Grover SD, Canellas PF, Wedding RT. Purification of NAD malic enzyme from potato and investigation of some physical and kinetic properties. . PMID 7294802
- Sweetlove LJ, Beard KF, Nunes-Nesi A, Fernie AR, Ratcliffe RG. Not just a circle: flux modes in the plant TCA cycle. . PMID 20554469
- Studart-Guimarães C, Gibon Y, Frankel N, Wood CC, Zanor MI, Fernie AR, Carrari F. Identification and characterisation of the alpha and beta subunits of succinyl CoA ligase of tomato. . PMID 16270230